Curated chemical-gene interactions, Comparative Toxicogenomics Database
Organism: Danio rerio

The compound affects the expression of mRNA:
- cd99l2, col1a2, col9a2, dct, ephx1, fabp10a, fabp2, fabp7a, fads2, gatm, gnat2, icn, klf2a, msh6, opn1lw1, opn1mw1, pcna, pvalb5, pvalb8, rbbp4, rbp2a, rps3, rrm2, serpina1, spon2b, tyms (PMID 21621602)

Compound: ethoxyacetic acid (MeSH C034096)
